Polypeptide chain elongation in Salmonella enteritidis PT4 (strain P125109)

Class: Protein biosynthesis

Member: Elongation factor P, gene efp (SEN4104), UniProt B5R009
  Location: Cytoplasm
  Function: Involved in peptide bond synthesis. Alleviates ribosome stalling that occurs when 3 or more consecutive Pro residues or the sequence PPG is present in a protein, possibly by augmenting the peptidyl transferase activity of the ribosome. Modification of Lys-34 is required for alleviation.
  Evidence for the pathway: by sequence model
Member: Elongation factor protein EfpL, gene efpL (SEN2204), UniProt B5R181
  Location: Cytoplasm
  Function: Involved in peptide bond synthesis. Alleviates ribosome stalling at di-proline-containing sequences; in rare cases stalled nascent peptides lacking di-Pro can also be rescued.
  Evidence for the pathway: by sequence model
